Quantitative Phosphoproteomic Profiling of Human Non-Small Cell Lung Cancer Tumors
Quantitative Phosphoproteomic Profiling of Human Non-Small Cell Lung Cancer Tumors. Devin K. Schweppe, et al. J Proteomics. ;91:10.1016/j.jprot.2013.07.023. PMC3825743, Figure 5

Representative pathway depicting proteins and sites identified and quantified (ratio-of-ratios) within the intersection of the Tumor A and B datasets. References for interactions and regulatory sites are in .

Automatic matches of the figure's words to Homo sapiens gene names (unchecked): PIK3C2A, FYN, ATR, GAB2, SOS1, EP300, RRAS2, TP53, MTOR, CDC25C, BAD, RB1, PAK2, CDK1, CAMK2D, MEF2D, HDAC4, ATF7, ELK3
